Drug: Actarit (JAN/INN)
KEGG drug D01395
Also called: Orcl (TN)

## Properties
* Formula: C10H11NO3
* Exact mass: 193.0739
* Mol weight: 193.20

## Efficacy
* Anti-inflammatory, Antirheumatic, Immunomodulator

## Class
* Anti-inflammatory
* DG01985  Disease modifying anti-rheumatic drug (DMARD)

## Classification
* Therapeutic category of drugs in Japan > 1  Agents affecting nervous system and sensory organs > 11  Agents affecting central nervous system > 114  Antipyretics and analgesics, anti-inflammatory agents > 1149  Others
* Drug groups > Anti-inflammatory > DG01985  Disease modifying anti-rheumatic drug (DMARD)

## Comment
* Therapeutic category: 1149
* Product: D01395<JP>

## Cross-references
* CAS: 18699-02-0
* PubChem: 7848458
* ChEBI: 31173
* LigandBox: D01395
* J-GLOBAL: J70.929H
